Pathway figure: Schematic diagram showing the mechanisms of sesquiterpenoids in regulation of insect eusociality
Paper: Diversity of Insect Sesquiterpenoid Regulation. Stacey S. K. Tsang, et al. Front Genet. 2020;11:1027. PMC7511761, FIGURE 6

Caption: Schematic diagram showing the mechanisms of sesquiterpenoids in regulation of insect eusociality. (A) The effect of JH on reproduction and polyethism in ants. The elevation of JH represses ovary development in simple, queenless societies but promotes queen production and vitellogenin expression in complex societies. JH also induces threat responsiveness and reduces interest in intraida works in ants, and may also increase their body size. (B) The effect of JH on reproduction and polyethism in wasps. JH generally stimulates the production of queens and ovary development, and mediates cuticular hydrocarbon blend resembling reproductive status in young workers of swarm-founding wasps. Besides, JH triggers the guarding and foraging behavior. (C) The queen releases QMP which downregulates JH and Kr-h1 and thus inhibits ovary development of workers and the transition from in-hive worker to forager in bees. (D) The increase of JH in JH-Met signaling pathway induces TGFβ and 20E signals that promote the modification molts from worker to soldier in the sterile caste of termite Z. nevadensis.
